Reaction: (Z)-2-(indol-3-yl)-1-thioacetohydroximate (MNXM5185) [side 1] = (Z)-2-(indol-3-yl)-1-thioacetohydroximate (MNXM5185) [side 2]
Mass and charge balanced. Transport between compartments.

The same reaction in each source database:
- ModelSEED: Indolylmethylthiohydroximate [inside] = Indolylmethylthiohydroximate [outside]

Names: TR_met470_c_r; TR_met470_c_m

Source identifiers: ModelSEED rxn33523, ModelSEED rxn33527
MetaNetX MNXR180329
